A KEGG ortholog group

Functional classification
* KEGG Orthology (KO) > Not Included in Pathway or Brite > Unclassified: metabolism > Enzymes with EC numbers
* Enzymes > 1. Oxidoreductases > 1.11  Acting on a peroxide as acceptor > 1.11.1  Peroxidases > 1.11.1.28  lipoyl-dependent peroxiredoxin

The ortholog described above: lipoyl-dependent peroxiredoxin subunit D
KEGG ortholog K04756
Symbol: ahpD
EC: 1.11.1.28

Genes in model organisms
* Mycobacterium tuberculosis H37Rv: ahpD

Cross-references
* COG: COG2128

References
* Koshkin A et al. The mechanism of Mycobacterium tuberculosis alkylhydroperoxidase AhpD as defined by mutagenesis, crystallography, and kinetics. J Biol Chem 278:29502-8 (2003) doi:10.1074/jbc.M303747200
